Organism: Caenorhabditis elegans

Sub-pathway: CTP from cytidine
Step 1 of 3: Probable uridine-cytidine kinase, gene B0001.4, UniProt Q17413, EC 2.7.1.48
  uridine + ATP = UMP + ADP + H(+) [RHEA:16825]
  cytidine + ATP = CMP + ADP + H(+) [RHEA:24674]

Pathway: CTP biosynthesis via salvage pathway (pyrimidine metabolism) in Caenorhabditis elegans.
